Reaction: D-Glucosaminylphosphatidylinositol + H(+) + acetate = 6-(N-acetyl-alpha-D-glucosaminyl)-1-phosphatidyl-1D-myo-inositol + H2O
Mass and charge balanced.
Compounds:
- D-Glucosaminylphosphatidylinositol (MNXM1103957; seedM:cpd12500), C17H28NO17P*2, charge 0, SMILES [*]C(=O)OC[C@H](COP(=O)([O-])O[C@@H]1[C@H](O)[C@H](O)[C@@H](O)[C@H](O)[C@H]1O[C@H]1O[C@H](CO)[C@@H](O)[C@H](O)[C@H]1[NH3+])OC([*])=O
- H(+) (MNXM1; mnx:PROTON), H, charge 1, SMILES [H+]
- acetate (MNXM26; chebi:30089), C2H3O2, charge -1, SMILES CC(=O)[O-]
- 6-(N-acetyl-alpha-D-glucosaminyl)-1-phosphatidyl-1D-myo-inositol (MNXM1104777; chebi:12194), C19H30NO18P*2, charge 0, SMILES [*]C(=O)OC[C@H](COP(=O)(O)O[C@@H]1[C@H](O)[C@H](O)[C@@H](O)[C@H](O)[C@H]1O[C@H]1O[C@H](CO)[C@@H](O)[C@H](O)[C@H]1NC(C)=O)OC([*])=O
- H2O (WATER; mnx:WATER), H2O, charge 0, SMILES [H]O[H]

The same reaction in each source database:
- ModelSEED: H2O + N-Acetyl-D-glucosaminylphosphatidylinositol = Acetate + D-Glucosaminylphosphatidylinositol

Names: N-Acetyl-D-glucosaminylphosphatidylinositol acetyhydrolase; R03482; N-acetylglucosaminylphosphatidylinositol deacetylase
EC numbers: 3.5.1.89 (N-acetylglucosaminylphosphatidylinositol deacetylase)
Source identifiers: ModelSEED rxn06392
MetaNetX MNXR152765
